Reaction: UDP + R1 glucosyl glucosyl inner core oligosaccharide lipid A = UDP-alpha-D-glucose + R1 glucosyl inner core oligosaccharide lipid A
Not balanced or not checked.
Compounds:
- UDP (MNXM1102128; chebi:58223), C9H11N2O12P2, charge -3, SMILES O=C1C=CN([C@@H]2O[C@H](COP(=O)([O-])OP(=O)([O-])[O-])[C@@H](O)[C@H]2O)C(=O)N1
- R1 glucosyl glucosyl inner core oligosaccharide lipid A (MNXM149177; biggM:ggicolipaAR1)
- UDP-alpha-D-glucose (MNXM1364019; chebi:58885), C15H22N2O17P2, charge -2, SMILES O=C1C=CN([C@@H]2O[C@H](COP(=O)([O-])OP(=O)([O-])O[C@H]3O[C@H](CO)[C@@H](O)[C@H](O)[C@H]3O)[C@@H](O)[C@H]2O)C(=O)N1
- R1 glucosyl inner core oligosaccharide lipid A (MNXM149179; biggM:gicolipaAR1)

The same reaction in each source database:
- BiGG: H+ + UDP C9H11N2O12P2 + R1 glucosyl glucosyl inner core oligosaccharide lipid A C143H230N2O73P4 = UDPglucose + R1 glucosyl inner core oligosaccharide lipid A C137H220N2O68P4

Names: Glucosyltransferase I LPS R1 core synthesis

Source identifiers: BiGG GLCR1TRA1
MetaNetX MNXR143134
